One subsystem of iETEC_1333, a genome-scale metabolic model of Escherichia coli ETEC H10407: 271 reactions and 7 genes (part 2 of 2).

- Hydrogen [extracellular space] <=> Hydrogen [periplasm]. Hydrogen transport via diffusion (extracellular to periplasm), encoded by ETEC_0264 or ETEC_0997 or ETEC_1451 or ETEC_2349.
- Guanosine [extracellular space] <=> Guanosine [periplasm]. Guanosine transport via diffusion (extracellular to periplasm), encoded by ETEC_0264 or ETEC_0997 or ETEC_1451 or ETEC_2349.
- Oxidized glutathione [extracellular space] <=> Oxidized glutathione [periplasm]. Glutathione (ox) transport via diffusion (extracellular to periplasm), encoded by ETEC_0264 or ETEC_0997 or ETEC_1451 or ETEC_2349.
- Reduced glutathione [extracellular space] <=> Reduced glutathione [periplasm]. Glutathione transport via diffusion (extracellular to periplasm), encoded by ETEC_0264 or ETEC_0997 or ETEC_1451 or ETEC_2349.
- 3-hydroxycinnamic acid [extracellular space] <=> 3-hydroxycinnamic acid [periplasm]. 3-hydroxycinnamic acid transport via diffusion (extracellular to periplasm), encoded by ETEC_0264 or ETEC_0997 or ETEC_1451 or ETEC_2349.
- GTP [extracellular space] <=> GTP [periplasm]. GTP transport via diffusion (extracellular to periplasm), encoded by ETEC_0264 or ETEC_0997 or ETEC_1451 or ETEC_2349.
- Hydrogen peroxide [extracellular space] <=> Hydrogen peroxide [periplasm]. Hydrogen peroxide transport via diffusion (external), encoded by ETEC_0264 or ETEC_0997 or ETEC_1451 or ETEC_2349.
- H2O [extracellular space] <=> H2O [periplasm]. H2O transport via diffusion (extracellular to periplasm), encoded by ETEC_1027 or ETEC_4144 or ETEC_2349 or ETEC_0264 or ompG or ETEC_1451 or ETEC_0997 (can also be spontaneous).
- Fructoselysine [extracellular space] <=> Fructoselysine [periplasm]. Fructoselysine transporter via diffusion (extracellular), encoded by ETEC_0264 or ETEC_0997 or ETEC_1451 or ETEC_2349.
- Mercury charged 2 [extracellular space] <=> Mercury charged 2 [periplasm]. Mercury (Hg+2) transport via diffusion (extracellular to periplasm), encoded by ETEC_0264 or ETEC_0997 or ETEC_1451 or ETEC_2349.
- Hydrogen sulfide [extracellular space] <=> Hydrogen sulfide [periplasm]. H2s transport via diffusion (extracellular to periplasm), encoded by ETEC_0264 or ETEC_0997 or ETEC_1451 or ETEC_2349.
- D-Fructuronate [extracellular space] <=> D-Fructuronate [periplasm]. D-fructuronate transport via diffusion (extracellular), encoded by ETEC_0264 or ETEC_0997 or ETEC_1451 or ETEC_2349.
- L-Histidine [extracellular space] <=> L-Histidine [periplasm]. L-histidine transport via diffusion (extracellular to periplasm), encoded by ETEC_0264 or ETEC_0997 or ETEC_1451 or ETEC_2349.
- L-Homoserine [extracellular space] <=> L-Homoserine [periplasm]. L-homoserine transport via diffusion (extracellular to periplasm), encoded by ETEC_0264 or ETEC_0997 or ETEC_1451 or ETEC_2349.
- Hypoxanthine [extracellular space] <=> Hypoxanthine [periplasm]. Hypoxanthine transport via diffusion (extracellular to periplasm), encoded by ETEC_0264 or ETEC_0997 or ETEC_1451 or ETEC_2349.
- D-Fructose [extracellular space] <=> D-Fructose [periplasm]. D-fructose transport via diffusion (extracellular to periplasm), encoded by ETEC_0264 or ETEC_0997 or ETEC_1451 or ETEC_2349.
- H+ [extracellular space] <=> H+ [periplasm]. Proton transport via diffusion (extracellular to periplasm), encoded by ETEC_0997 or ETEC_1451 or ETEC_2349 or ETEC_0264.
- 3-(3-hydroxy-phenyl)propionate [extracellular space] <=> 3-(3-hydroxy-phenyl)propionate [periplasm]. 3-(3-hydroxyphenyl)propionate transport via diffusion (extracellular to periplasm), encoded by ETEC_0997 or ETEC_1451 or ETEC_2349 or ETEC_0264.
- L-Fucose [extracellular space] <=> L-Fucose [periplasm]. L-fucose transport via diffusion (extracellular to periplasm), encoded by ETEC_0264 or ETEC_0997 or ETEC_1451 or ETEC_2349.
- Hexanoate (n-C6:0) [extracellular space] <=> Hexanoate (n-C6:0) [periplasm]. Hexanoate transport via diffusion (extracellular to periplasm), encoded by ETEC_2349 or ETEC_0264 or ETEC_0997 or ETEC_1451.
- L-Idonate [extracellular space] <=> L-Idonate [periplasm]. L-idonate transport via diffusion (extracellular to periplasm), encoded by ETEC_0264 or ETEC_0997 or ETEC_1451 or ETEC_2349.
- L-Isoleucine [extracellular space] <=> L-Isoleucine [periplasm]. L-isoleucine transport via diffusion (extracellular to periplasm), encoded by ETEC_0264 or ETEC_0997 or ETEC_1451 or ETEC_2349.
- IMP [extracellular space] <=> IMP [periplasm]. IMP transport via diffusion (extracellular to periplasm), encoded by ETEC_0264 or ETEC_0997 or ETEC_1451 or ETEC_2349.
- Potassium [extracellular space] <=> Potassium [periplasm]. Potassium transport via diffusion (extracellular to periplasm), encoded by ETEC_0264 or ETEC_0997 or ETEC_1451 or ETEC_2349.
- Indole [extracellular space] <=> Indole [periplasm]. Indole transport via diffusion (extracellular to periplasm), encoded by ETEC_0264 or ETEC_0997 or ETEC_1451 or ETEC_2349.
- Fumarate [extracellular space] <=> Fumarate [periplasm]. Fumarate transport via diffusion (extracellular to periplasm), encoded by ETEC_0264 or ETEC_0997 or ETEC_1451 or ETEC_2349.
- Myo-Inositol [extracellular space] <=> Myo-Inositol [periplasm]. Inositol transport via diffusion (extracellular to periplasm), encoded by ETEC_0264 or ETEC_0997 or ETEC_1451 or ETEC_2349.
- L-Lactate [extracellular space] <=> L-Lactate [periplasm]. L-lactate transport via diffusion (extracellular to periplasm), encoded by ETEC_0997 or ETEC_1451 or ETEC_2349 or ETEC_0264.
- Fusidic acid [extracellular space] <=> Fusidic acid [periplasm]. Fusidic acid transport via diffusion (extracellular to periplasm), encoded by ETEC_1451 or ETEC_2349 or ETEC_0997 or ETEC_0264.
- Isethionic acid [extracellular space] <=> Isethionic acid [periplasm]. Isethionate transport via diffusion (extracellular to periplasm), encoded by ETEC_0264 or ETEC_0997 or ETEC_1451 or ETEC_2349.
- L-alanine-D-glutamate [extracellular space] <=> L-alanine-D-glutamate [periplasm]. L-alanyl-D-glutamate transport via diffusion (extracellular to periplasm), encoded by ETEC_2349 or ETEC_1451 or ETEC_0264 or ETEC_0997.
- L-alanine-L-glutamate [extracellular space] <=> L-alanine-L-glutamate [periplasm]. L-alanyl-L-glutamate transport via diffusion (extracellular to periplasm), encoded by ETEC_2349 or ETEC_1451 or ETEC_0264 or ETEC_0997.
- Lactose [extracellular space] <=> Lactose [periplasm]. Lactose transport via diffusion (extracellular to periplasm), encoded by ETEC_0264 or ETEC_0997 or ETEC_1451 or ETEC_2349.
- L-Lyxose [extracellular space] <=> L-Lyxose [periplasm]. L-Lyxose transport via diffusion (extracellular to periplasm), encoded by ETEC_0264 or ETEC_0997 or ETEC_1451 or ETEC_2349.
- L-Leucine [extracellular space] <=> L-Leucine [periplasm]. L-leucine transport via diffusion (extracellular to periplasm), encoded by ETEC_0264 or ETEC_0997 or ETEC_1451 or ETEC_2349.
- Lipoate [extracellular space] <=> Lipoate [periplasm]. Lipoate transport via diffusion (extracellular to periplasm), encoded by ETEC_1451 or ETEC_2349 or ETEC_0997 or ETEC_0264.
- Melibiose [extracellular space] <=> Melibiose [periplasm]. Melibiose transport via diffusion (extracellular to periplasm), encoded by ETEC_0264 or ETEC_0997 or ETEC_1451 or ETEC_2349.
- Methanol [extracellular space] <=> Methanol [periplasm]. Methanol transport via diffusion (extracellular to periplasm), encoded by ETEC_1451 or ETEC_0997 or ETEC_2349 or ETEC_0264.
- D-Methionine [extracellular space] <=> D-Methionine [periplasm]. D-methionine transport via diffusion (extracellular to periplasm), encoded by ETEC_0264 or ETEC_0997 or ETEC_1451 or ETEC_2349.
- D-Malate [extracellular space] <=> D-Malate [periplasm]. D-Malate transport via diffusion (extracellular to periplasm), encoded by ETEC_2349 or ETEC_1451 or ETEC_0264 or ETEC_0997.
- L-Methionine Sulfoxide [extracellular space] <=> L-Methionine Sulfoxide [periplasm]. L-methionine S-oxide diffusion (extracellular), encoded by ETEC_0264 or ETEC_0997 or ETEC_1451 or ETEC_2349.
- L-methionine-R-sulfoxide [extracellular space] <=> L-methionine-R-sulfoxide [periplasm]. L-methionine R-oxide diffusion (extracellular), encoded by ETEC_0264 or ETEC_0997 or ETEC_1451 or ETEC_2349.
- L-Methionine [extracellular space] <=> L-Methionine [periplasm]. L-methionine transport via diffusion (extracellular to periplasm), encoded by ETEC_0264 or ETEC_0997 or ETEC_1451 or ETEC_2349.
- Magnesium [extracellular space] <=> Magnesium [periplasm]. Magnesium (Mg+2) transport via diffusion (extracellular to periplasm), encoded by ETEC_0264 or ETEC_0997 or ETEC_1451 or ETEC_2349.
- Minocycline [extracellular space] <=> Minocycline [periplasm]. Minocycline transport via diffusion (extracellular to periplasm), encoded by ETEC_1451 or ETEC_2349 or ETEC_0997 or ETEC_0264.
- L-Lysine [extracellular space] <=> L-Lysine [periplasm]. L-lysine transport via diffusion (extracellular to periplasm), encoded by ETEC_0264 or ETEC_0997 or ETEC_1451 or ETEC_2349.
- S-Methyl-L-methionine [extracellular space] <=> S-Methyl-L-methionine [periplasm]. S-methyl-L-methionine transport via diffusion (extracellular to periplasm), encoded by ETEC_0264 or ETEC_0997 or ETEC_1451 or ETEC_2349.
- D-Mannitol [extracellular space] <=> D-Mannitol [periplasm]. Mannitol transport via diffusion (extracellular to periplasm), encoded by ETEC_0264 or ETEC_0997 or ETEC_1451 or ETEC_2349.
- Manganese [extracellular space] <=> Manganese [periplasm]. Manganese (Mn+2) transport via diffusion (extracellular to periplasm), encoded by ETEC_0264 or ETEC_0997 or ETEC_1451 or ETEC_2349.
- Molybdate [extracellular space] <=> Molybdate [periplasm]. Molybdate transport via diffusion (extracellular to periplasm), encoded by ETEC_0264 or ETEC_0997 or ETEC_1451 or ETEC_2349.
- Methanesulfonate [extracellular space] <=> Methanesulfonate [periplasm]. Methanesulfonate transport via diffusion (extracellular to periplasm), encoded by ETEC_0264 or ETEC_0997 or ETEC_1451 or ETEC_2349.
- Nitrous oxide [extracellular space] <=> Nitrous oxide [periplasm]. Nitrious oxide transport via diffusion (extracellular to periplasm), encoded by ETEC_0264 or ETEC_0997 or ETEC_1451 or ETEC_2349.
- Sodium [extracellular space] <=> Sodium [periplasm]. Sodium transport via diffusion (extracellular to periplasm), encoded by ETEC_0264 or ETEC_0997 or ETEC_1451 or ETEC_2349.
- Nicotinate [extracellular space] <=> Nicotinate [periplasm]. Nicotinic acid transport via diffusion (extracellular to periplasm), encoded by ETEC_0264 or ETEC_0997 or ETEC_1451 or ETEC_2349.
- L-Malate [extracellular space] <=> L-Malate [periplasm]. Malate transport via diffusion (extracellular to periplasm), encoded by ETEC_0264 or ETEC_0997 or ETEC_1451 or ETEC_2349.
- Ammonium [extracellular space] <=> Ammonium [periplasm]. Ammonia transport via diffusion (extracellular to periplasm), encoded by ETEC_0264 or ETEC_0997 or ETEC_1451 or ETEC_2349.
- Nickel [extracellular space] <=> Nickel [periplasm]. Nickel transport via diffusion (extracellular to periplasm), encoded by ETEC_0264 or ETEC_0997 or ETEC_1451 or ETEC_2349.
- D-Mannose 6-phosphate [extracellular space] <=> D-Mannose 6-phosphate [periplasm]. Mannose 6-phosphate transport via diffusion (extracellular to periplasm), encoded by ETEC_0264 or ETEC_0997 or ETEC_1451 or ETEC_2349.
- NMN [extracellular space] <=> NMN [periplasm]. NMN transport via diffusion (extracellular to periplasm), encoded by ETEC_0264 or ETEC_0997 or ETEC_1451 or ETEC_2349.
- 2(alpha-D-Mannosyl)-D-glycerate [extracellular space] <=> 2(alpha-D-Mannosyl)-D-glycerate [periplasm]. 2-O-alpha-mannosyl-D-glycerate transport via diffusion (extracellular to periplasm), encoded by ETEC_0264 or ETEC_0997 or ETEC_1451 or ETEC_2349.
- Nitrite [extracellular space] <=> Nitrite [periplasm]. Nitrite transport via diffusion (extracellular to periplasm), encoded by ETEC_0264 or ETEC_0997 or ETEC_1451 or ETEC_2349.
- Nitrate [extracellular space] <=> Nitrate [periplasm]. Nitrate transport via diffusion (extracellular to periplasm), encoded by ETEC_1451 or ETEC_0264 or ETEC_0997 or ETEC_2349.
- Nitric oxide [extracellular space] <=> Nitric oxide [periplasm]. Nitric oxide transport via diffusion (extracellular to periplasm), encoded by ETEC_0264 or ETEC_0997 or ETEC_1451 or ETEC_2349.
- D-Mannose [extracellular space] <=> D-Mannose [periplasm]. D-mannose transport via diffusion (extracellular to periplasm), encoded by ETEC_0264 or ETEC_0997 or ETEC_1451 or ETEC_2349.
- Octanoate (n-C8:0) [extracellular space] <=> Octanoate (n-C8:0) [periplasm]. Octanoate transport via diffusion (extracellular to periplasm), encoded by ETEC_0264 or ETEC_0997 or ETEC_1451 or ETEC_2349.
- Superoxide anion [extracellular space] <=> Superoxide anion [periplasm]. Superoxide anion transport via diffusion (extracellular to periplasm), encoded by ETEC_1451 or ETEC_2349 or ETEC_0264 or ETEC_0997.
- Ornithine [extracellular space] <=> Ornithine [periplasm]. Ornithine transport via diffusion (extracellular to periplasm), encoded by ETEC_0264 or ETEC_0997 or ETEC_1451 or ETEC_2349.
- Orotate [extracellular space] <=> Orotate [periplasm]. Orotate transport via diffusion (extracellular to periplasm), encoded by ETEC_2349 or ETEC_1451 or ETEC_0997 or ETEC_0264.
- O2 [extracellular space] <=> O2 [periplasm]. Oxygen transport via diffusion (extracellular to periplasm), encoded by ETEC_0264 or ETEC_0997 or ETEC_1451 or ETEC_2349.
- Phenylacetaldehyde [extracellular space] <=> Phenylacetaldehyde [periplasm]. Phenethylacetaldehyde transport via diffusion (extracellular to periplasm), encoded by ETEC_0264 or ETEC_0997 or ETEC_1451 or ETEC_2349.
- Phenethylamine [extracellular space] <=> Phenethylamine [periplasm]. Phenethylamine transport via diffusion (extracellular to periplasm), encoded by ETEC_0264 or ETEC_0997 or ETEC_1451 or ETEC_2349.
- L-Phenylalanine [extracellular space] <=> L-Phenylalanine [periplasm]. L-phenylalanine transport via diffusion (extracellular to periplasm), encoded by ETEC_0264 or ETEC_0997 or ETEC_1451 or ETEC_2349.
- Phosphate [extracellular space] <=> Phosphate [periplasm]. Phosphate transport via diffusion (extracellular to periplasm), encoded by ETEC_0264 or ETEC_0997 or ETEC_1451 or ETEC_2349.
- Psicoselysine [extracellular space] <=> Psicoselysine [periplasm]. Psicoselysine transporter via diffusion (extracellular), encoded by ETEC_2349 or ETEC_1451 or ETEC_0264 or ETEC_0997.
- O-Phospho-L-serine [extracellular space] <=> O-Phospho-L-serine [periplasm]. Phospho-L-serine transport via diffusion (extracellular to periplasm), encoded by ETEC_0264 or ETEC_0997 or ETEC_1451 or ETEC_2349.
- (R)-Pantothenate [extracellular space] <=> (R)-Pantothenate [periplasm]. Pantothenate transport via diffusion (extracellular to periplasm), encoded by ETEC_0264 or ETEC_0997 or ETEC_1451 or ETEC_2349.
- Putrescine [extracellular space] <=> Putrescine [periplasm]. Putrescine transport via diffusion (extracellular to periplasm), encoded by ETEC_0264 or ETEC_0997 or ETEC_1451 or ETEC_2349.
- Alpha-D-Ribose 5-phosphate [extracellular space] <=> Alpha-D-Ribose 5-phosphate [periplasm]. Ribose 5-phosphate transport via diffusion (extracellular to periplasm), encoded by ETEC_0264 or ETEC_0997 or ETEC_1451 or ETEC_2349.
- Pyridoxamine [extracellular space] <=> Pyridoxamine [periplasm]. Pyridoxamine transport via diffusion (extracellular), encoded by ETEC_2349 or ETEC_0997 or ETEC_1451 or ETEC_0264.
- Pyridoxine [extracellular space] <=> Pyridoxine [periplasm]. Pyridoxine transport via diffusion (extracellular), encoded by ETEC_2349 or ETEC_0997 or ETEC_1451 or ETEC_0264.
- Propanal [extracellular space] <=> Propanal [periplasm]. Propanal transport via diffusion (extracellular to periplasm), encoded by ETEC_0264 or ETEC_0997 or ETEC_1451 or ETEC_2349.
- Pyridoxal [extracellular space] <=> Pyridoxal [periplasm]. Pyridoxal transport via diffusion (extracellular), encoded by ETEC_2349 or ETEC_0997 or ETEC_1451 or ETEC_0264.
- D-Ribose [extracellular space] <=> D-Ribose [periplasm]. Ribose transport via diffusion (extracellular to periplasm), encoded by ETEC_0264 or ETEC_0997 or ETEC_1451 or ETEC_2349.
- L-Rhamnose [extracellular space] <=> L-Rhamnose [periplasm]. L-rhamnose transport via diffusion (extracellular to periplasm), encoded by ETEC_2349 or ETEC_0264 or ETEC_0997 or ETEC_1451.
- Pyruvate [extracellular space] <=> Pyruvate [periplasm]. Pyruvate transport via diffusion (extracellular to periplasm), encoded by ETEC_0264 or ETEC_0997 or ETEC_1451 or ETEC_2349.
- Quinate [extracellular space] <=> Quinate [periplasm]. Quinate transport via diffusion (extracellular to periplasm), encoded by ETEC_2349 or ETEC_1451 or ETEC_0264 or ETEC_0997.
- Propionate (n-C3:0) [extracellular space] <=> Propionate (n-C3:0) [periplasm]. Propionate transport via diffusion, encoded by ETEC_1451 or ETEC_0997 or ETEC_2349 or ETEC_0264.
- Sulfur dioxide [extracellular space] <=> Sulfur dioxide [periplasm]. SO2 transport via diffusion (extracellular to periplasm), encoded by ETEC_0264 or ETEC_0997 or ETEC_1451 or ETEC_2349.
- Sulfite [extracellular space] <=> Sulfite [periplasm]. Sulfite transport via diffusion (extracellular to periplasm), encoded by ETEC_0264 or ETEC_0997 or ETEC_1451 or ETEC_2349.
- Sulfate [extracellular space] <=> Sulfate [periplasm]. Sulfate transport via diffusion (extracellular to periplasm), encoded by ETEC_0264 or ETEC_0997 or ETEC_1451 or ETEC_2349.
- D-Sorbitol [extracellular space] <=> D-Sorbitol [periplasm]. D-sorbitol transport via diffusion (extracellular to periplasm), encoded by ETEC_0264 or ETEC_0997 or ETEC_1451 or ETEC_2349.
- Spermidine [extracellular space] <=> Spermidine [periplasm]. Spermidine transport via diffusion (extracellular to periplasm), encoded by ETEC_0264 or ETEC_0997 or ETEC_1451 or ETEC_2349.
- Selenate [extracellular space] <=> Selenate [periplasm]. Selenate transport via diffusion (extracellular to periplasm), encoded by ETEC_1451 or ETEC_0997 or ETEC_2349 or ETEC_0264.
- L-Serine [extracellular space] <=> L-Serine [periplasm]. L-serine transport via diffusion (extracellular to periplasm), encoded by ETEC_0264 or ETEC_0997 or ETEC_1451 or ETEC_2349.
- Succinate [extracellular space] <=> Succinate [periplasm]. Succinate transport via diffusion (extracellular to periplasm), encoded by ETEC_0264 or ETEC_0997 or ETEC_1451 or ETEC_2349.
- Sucrose [extracellular space] <=> Sucrose [periplasm]. Sucrose transport transport via diffusion (extracellular to periplasm), encoded by ETEC_0264 or ETEC_0997 or ETEC_1451 or ETEC_2349.
- Shikimate [extracellular space] <=> Shikimate [periplasm]. Shikimate transport via diffusion (extracellular to periplasm), encoded by ETEC_0264 or ETEC_0997 or ETEC_1451 or ETEC_2349.
- Selenite [extracellular space] <=> Selenite [periplasm]. Selenite transport via diffusion (extracellular to periplasm), encoded by ETEC_1451 or ETEC_0997 or ETEC_2349 or ETEC_0264.
- Sulfoacetate [extracellular space] <=> Sulfoacetate [periplasm]. Sulfoaceate transport via diffusion (extracellular to periplasm), encoded by ETEC_1451 or ETEC_2349 or ETEC_0264 or ETEC_0997.
- D-tartrate [extracellular space] <=> D-tartrate [periplasm]. D-tartrate transport via diffusion (extracellular to periplasm), encoded by ETEC_1451 or ETEC_2349 or ETEC_0264 or ETEC_0997.
- L-tartrate [extracellular space] <=> L-tartrate [periplasm]. Tartrate transport via diffusion (extracellular to periplasm), encoded by ETEC_0264 or ETEC_0997 or ETEC_1451 or ETEC_2349.
- Thymidine [extracellular space] <=> Thymidine [periplasm]. Thymidine transport via diffusion (extracellular to periplasm), encoded by ETEC_0264 or ETEC_0997 or ETEC_1451 or ETEC_2349.
- Thiamin [extracellular space] <=> Thiamin [periplasm]. Thiamine transport via diffusion (extracellular to periplasm), encoded by ETEC_0264 or ETEC_0997 or ETEC_1451 or ETEC_2349.
- Taurine [extracellular space] <=> Taurine [periplasm]. Taurine transport via diffusion (extracellular to periplasm), encoded by ETEC_0264 or ETEC_0997 or ETEC_1451 or ETEC_2349.
- Thiocyanate [extracellular space] <=> Thiocyanate [periplasm]. Thiocyanate transport via diffusion (extracellular to periplasm), encoded by ETEC_0264 or ETEC_0997 or ETEC_1451 or ETEC_2349.
- L-Threonine O-3-phosphate [extracellular space] <=> L-Threonine O-3-phosphate [periplasm]. Phospho-L-threonine transport via diffusion (extracellular to periplasm), encoded by ETEC_0264 or ETEC_0997 or ETEC_1451 or ETEC_2349.
- L-Threonine [extracellular space] <=> L-Threonine [periplasm]. L-threonine transport via diffusion (extracellular to periplasm), encoded by ETEC_0264 or ETEC_0997 or ETEC_1451 or ETEC_2349.
- Thymine [extracellular space] <=> Thymine [periplasm]. Thymine transport via diffusion (extracellular to periplasm), encoded by ETEC_0997 or ETEC_1451 or ETEC_2349 or ETEC_0264.
- L-Tryptophan [extracellular space] <=> L-Tryptophan [periplasm]. L-tryptophan transport via diffusion (extracellular to periplasm), encoded by ETEC_0264 or ETEC_0997 or ETEC_1451 or ETEC_2349.
- Thiosulfate [extracellular space] <=> Thiosulfate [periplasm]. Thiosulfate transport via diffusion (extracellular to periplasm), encoded by ETEC_0264 or ETEC_0997 or ETEC_1451 or ETEC_2349.
- Trimethylamine N-oxide [extracellular space] <=> Trimethylamine N-oxide [periplasm]. Trimethylamine N-oxide transport via diffusion (extracellular to periplasm), encoded by ETEC_0264 or ETEC_0997 or ETEC_1451 or ETEC_2349.
- Tetracycline [extracellular space] <=> Tetracycline [periplasm]. Tetracycline transport via diffusion (extracellular to periplasm), encoded by ETEC_1451 or ETEC_2349 or ETEC_0997 or ETEC_0264.
- Trimethylamine [extracellular space] <=> Trimethylamine [periplasm]. Trimethylamine transport via diffusion (extracellular to periplasm), encoded by ETEC_0264 or ETEC_0997 or ETEC_1451 or ETEC_2349.
- Phenylpropanoate [extracellular space] <=> Phenylpropanoate [periplasm]. 3-phenylpropionate transport via diffusion (extracellular to periplasm), encoded by ETEC_0264 or ETEC_0997 or ETEC_1451 or ETEC_2349.
- Tungstate [extracellular space] <=> Tungstate [periplasm]. Tungstate transport via diffusion (extracellular to periplasm), encoded by ETEC_2349 or ETEC_1451 or ETEC_0264 or ETEC_0997.
- Tyramine [extracellular space] <=> Tyramine [periplasm]. Tyramine transport via diffusion (extracellular to periplasm), encoded by ETEC_0264 or ETEC_0997 or ETEC_1451 or ETEC_2349.
- Phosphotyrosine [extracellular space] <=> Phosphotyrosine [periplasm]. Phopho-L-tyrosine transport via diffusion (extracellular to periplasm), encoded by ETEC_2349 or ETEC_0264 or ETEC_0997 or ETEC_1451.
- L-Tyrosine [extracellular space] <=> L-Tyrosine [periplasm]. L-tyrosine transport via diffusion (extracellular to periplasm), encoded by ETEC_0264 or ETEC_0997 or ETEC_1451 or ETEC_2349.
- Trehalose [extracellular space] <=> Trehalose [periplasm]. Trehalose transport via diffusion (extracellular to periplasm), encoded by ETEC_0264 or ETEC_0997 or ETEC_1451 or ETEC_2349.
- Phosphonate [extracellular space] <=> Phosphonate [periplasm]. Phosphonate transport via diffusion (extracellular to periplasm), encoded by ETEC_0264 or ETEC_0997 or ETEC_1451 or ETEC_2349.
- UDP-N-acetyl-D-glucosamine [extracellular space] <=> UDP-N-acetyl-D-glucosamine [periplasm]. UDP-N-acetyl-D-glucosamine transport via diffusion (extracellular to periplasm), encoded by ETEC_0264 or ETEC_0997 or ETEC_1451 or ETEC_2349.
- UMP [extracellular space] <=> UMP [periplasm]. UMP transport via diffusion (extracellular to periplasm), encoded by ETEC_0997 or ETEC_1451 or ETEC_2349 or ETEC_0264.
- UDP-N-acetyl-D-galactosamine [extracellular space] <=> UDP-N-acetyl-D-galactosamine [periplasm]. UDP-N-acetyl-D-galactosamine transport via diffusion (extracellular to periplasm), encoded by ETEC_0264 or ETEC_0997 or ETEC_1451 or ETEC_2349.
- UDPgalactose [extracellular space] <=> UDPgalactose [periplasm]. UDPgalactose transport via diffusion (extracellular to periplasm), encoded by ETEC_0264 or ETEC_0997 or ETEC_1451 or ETEC_2349.
- UDP-D-glucuronate [extracellular space] <=> UDP-D-glucuronate [periplasm]. UDP-D-glucuronate transport via diffusion (extracellular to periplasm), encoded by ETEC_0264 or ETEC_0997 or ETEC_1451 or ETEC_2349.
- UDPglucose [extracellular space] <=> UDPglucose [periplasm]. UDPglucose transport via diffusion (extracellular to periplasm), encoded by ETEC_0264 or ETEC_0997 or ETEC_1451 or ETEC_2349.
- Uracil [extracellular space] <=> Uracil [periplasm]. Uracil transport via diffusion (extracellular to periplasm), encoded by ETEC_0264 or ETEC_0997 or ETEC_1451 or ETEC_2349.
- Urea [extracellular space] <=> Urea [periplasm]. Urea transport via diffusion (extracellular to periplasm), encoded by ETEC_0264 or ETEC_0997 or ETEC_1451 or ETEC_2349.
- Zinc [extracellular space] <=> Zinc [periplasm]. Zinc (Zn+2) transport via diffusion (extracellular to periplasm), encoded by ETEC_0264 or ETEC_0997 or ETEC_1451 or ETEC_2349.
- L-Valine [extracellular space] <=> L-Valine [periplasm]. L-valine transport via diffusion (extracellular to periplasm), encoded by ETEC_0264 or ETEC_0997 or ETEC_1451 or ETEC_2349.
- L-Prolinylglycine [extracellular space] <=> L-Prolinylglycine [periplasm]. L-Prolinylglycine transport via diffusion (extracellular to periplasm), encoded by ETEC_0264 or ETEC_0997 or ETEC_1451 or ETEC_2349.
- Xanthine [extracellular space] <=> Xanthine [periplasm]. Xanthine transport via diffusion (extracellular to periplasm), encoded by ETEC_0264 or ETEC_0997 or ETEC_1451 or ETEC_2349.
- Xanthosine 5'-phosphate [extracellular space] <=> Xanthosine 5'-phosphate [periplasm]. XMP transport via diffusion (extracellular to periplasm), encoded by ETEC_0264 or ETEC_0997 or ETEC_1451 or ETEC_2349.
- Xanthosine [extracellular space] <=> Xanthosine [periplasm]. Xanthosine transport via diffusion (extracellular to periplasm), encoded by ETEC_0264 or ETEC_0997 or ETEC_1451 or ETEC_2349.
- L-Xylulose [extracellular space] <=> L-Xylulose [periplasm]. L-xylulose transport via diffusion (extracellular to periplasm), encoded by ETEC_0264 or ETEC_0997 or ETEC_1451 or ETEC_2349.
- D-Xylose [extracellular space] <=> D-Xylose [periplasm]. D-xylose transport via diffusion (extracellular to periplasm), encoded by ETEC_0264 or ETEC_0997 or ETEC_1451 or ETEC_2349.
- L-Proline [extracellular space] <=> L-Proline [periplasm]. L-proline transport via diffusion (extracellular to periplasm), encoded by ETEC_1451 or ETEC_2349 or ETEC_0264 or ETEC_0997.
- D Arabinose [extracellular space] <=> D Arabinose [periplasm]. D-arabinose transport via diffusion (extracellular to periplasm), encoded by ETEC_0264 or ETEC_0997 or ETEC_1451 or ETEC_2349.

Subsystem: Transport, Outer Membrane Porin